Desflurane
Homo sapiens, Comparative Toxicogenomics Database, MeSH D000077335

Interactions in context:
- [Propofol co-treated with Desflurane] results in increased expression of AVP protein (PMID 8017643)
- Desflurane inhibits the reaction [TNF protein results in increased expression of ICAM1 mRNA] (PMID 15781515)
- Desflurane inhibits the reaction [TNF protein results in increased expression of ICAM1 protein] (PMID 15781515)
- [Propofol co-treated with Desflurane] results in increased expression of REN protein (PMID 8017643)
- Desflurane inhibits the reaction [TNF protein results in increased expression of SELE protein] (PMID 15781515)
- Desflurane inhibits the reaction [TNF protein results in increased expression of VCAM1 mRNA] (PMID 15781515)

Effects on cell and tissue processes:
- Clonidine inhibits the reaction [Desflurane results in increased regulation of blood pressure], in Cardiovascular System (PMID 7992902)
- Desflurane affects regulation of blood pressure, in Cardiovascular System (PMID 14633521, 19138915)
- Desflurane results in decreased regulation of blood pressure, in Cardiovascular System (PMID 10456814, 7717564, 8363068)
- Desflurane results in increased regulation of blood pressure, in Cardiovascular System (PMID 7992902, 8572357)
- Fentanyl inhibits the reaction [Desflurane results in increased regulation of blood pressure], in Cardiovascular System (PMID 7992902)
- [Propofol co-treated with Desflurane] results in increased regulation of blood pressure, in Cardiovascular System (PMID 8017643)
- Clonidine inhibits the reaction [Desflurane results in increased regulation of heart rate], in Cardiovascular System (PMID 7992902)
- Desflurane affects regulation of heart rate, in Heart (PMID 19138915)
- Desflurane results in decreased regulation of heart rate, in Cardiovascular System (PMID 7717564)
- Desflurane results in increased regulation of heart rate, in Cardiovascular System (PMID 7992902, 8363068, 8572357)
- esmolol inhibits the reaction [Desflurane results in increased regulation of heart rate], in Cardiovascular System (PMID 7992902)
- Fentanyl inhibits the reaction [Desflurane results in increased regulation of heart rate], in Cardiovascular System (PMID 7992902)
- [Propofol co-treated with Desflurane] results in increased regulation of heart rate, in Heart (PMID 8017643)
- Desflurane results in increased vasodilation, in Cerebrum (PMID 1524238)
- Desflurane results in increased vasodilation, in Cerebrum, Arteries (PMID 15954954)
